Organism: Homo sapiens
Category: Drug Action

## Compounds and other labels in the diagram
Molybdenum

Pathway: Molybdenum Drug Metabolism Action Pathway (PW146258)